RANKL/RANK signaling
Organism: Homo sapiens. WikiPathways WP2018.
Classified as: signaling pathway pertinent to development

RANKL (Receptor activator of nuclear factor-kappa B ligand), RANK (Receptor activator of nuclear factor-kappa B) and the natural decoy receptor of RANKL, OPG (Osteoprotegerin) are three important molecules identified to play a major role in osteoclastogenesis and bone remodelling. They are members of the tumor necrosis factor (TNF) superfamily. OPG was the first molecule to be discovered and proved to inhibit osteoclastogenesis both in vivo and in vitro. Unlike other members of TNF family, OPG lack a transmembrane domain and is secreted as a soluble protein by the cell. RANKL is the only known physiological agonist for its receptor, RANK. Genetic experiments have shown that mice lacking either rankl or rank suffer from severe osteoporosis and defective tooth eruption due to complete lack of osteoclasts. On the contrary, mice deficient of OPG shows osteoporosis due to increased number of osteoclasts. Binding of RANKL to RANK triggers downstream signaling events that leads to the activation of osteoclasts and controlling of lineage commitment. RANKL/RANK signaling is essential for skeletal homoeostasis and its interference leads to inhibition of bone resorption resulting in bone diseases including osteoporosis osteopetrosis and rheumatoid arthritis. RANK being a member of TNF family does not possess any kinase activity. It recruits adaptor molecules to transduce the signal after ligand binding. These adaptor molecules are called TNFR-associated factors or TRAF's that binds to different regions in the cytoplasmic tail of the TNF family receptors and transduces the signal downstream. TRAF6 is the main adaptor molecule which activates NF-κB pathway downstream of RANKL signaling which is required for osteoclastogenesis and osteoclast activation. TRAF6 mutant mice have shown a partial block in osteoclastogenesis and defective activation of mature osteoclasts. Mice lacking NF-κB p50 and p52 proteins have been shown to be osteopetrotic. Catalytic subunits, IκB kinase α and IκB kinase β and the non-catalytic subunit IKKγ (also called NEMO) are also essential for RANKL-RANK signaling and osteoclastogenesis. IKKγ is required for osteoclastogenesis induced by RANKL in mice both in vivo and in vitro whereas IKKα was shown to be required in mice only in in vitro. Several mitogen activated protein kinases (MAPK's) have been shown to be activated downstream of RANK. Studies have shown that pharmacological inhibition of p38 MAPK's blocked RANKL induced osteoclast differentiation. JNK1/2, its upstream kinase MKK7 and c-Jun have also been shown by genetic experiments to be essential for RANKL induced osteoclastogenesis. MAPK1 and MAPK3 phosphorylation was also shown to be dispensable for RANKL mediated osteoclast differentiation in vitro, but another report also show that specific inhibitors to MEK increased RANKL induced osteoclastogenesis suggesting a cross talk between p38 and ERK signaling pathways. NFATc1 is an essential downstream target of RANK. Ca2+ oscillations induced by RANKL activated NFATc1 resulting in terminal differentiation of osteoclasts through the Ca2+- dependent calcineurin pathway. NFATc1 translocates to the nucleus where it interacts with other transcription factors leading to the activation of transcription of genes including ACP5, CTSK, TNFRSF11A and NFATc1 under RANKL stimulation. TRAF6 and c-Src interacts with each other and with RANK upon stimulation with RANKL. This interaction increases the kinase activity of c-Src leading to the tyrosine phosphorylation of downstream molecules such as c-Cbl and activation of Akt/PKB which in turn requires the PI3-Kinase activity. Genetic experiments have shown that c-Src is very important in osteoclastogenesis. In addition to these pathways, aPKC/p62 signaling is also reported to be essential for osteoclastogenesis. Apart from their role in osteoclast differentiation and function, RANKL-RANK signaling is also required for development of lymph node and lactating mammary glands in mice and in the establishment of thymic microenvironment.

Please access this pathway at NetSlim database.
If you use this pathway, please cite following paper: Raju, R., Balakrishnan, L., Nanjappa, V., Bhattacharjee, M., Getnet, D., Muthusamy, B., Thomas, J. K., Sharma, J., Rahiman, B. A., Harsha, H. C., Shankar, S., Prasad, T. S. K., Mohan, S. S., Bader, G. D., Wani, M. R. and Pandey, A. (2011). A comprehensive manually curated reaction map of RANKL/RANK signaling pathway. Database (Oxford). 2011, bar021.

Steps of the pathway (the order is not curated; it follows the arrows of the diagram):
1. TNFSF11 -> TNFRSF11B
2. TNFSF11 -> TNFRSF11A (TNFSF11 and TNFRSF11A form a heterohexameric complex)
3. PLCG1 {P} -> IP3 (dashed line)
4. IP3 -> Ca2+ (dashed line)
5. Ca2+ -> Calcineurin (dashed line)
6. Calcineurin -> NFATC1 (dashed line; Cytoplasmic Ca2+ oscillations occur during TNFRSF11A mediated osteoclastogenesi which leads to the upregulation of NFATC1, a master regulator of osteoclastogenesis.)
7. NFATC1 -> NFATC1 (dashed line; NFATC1 translocates from cytoplasm to nucleus upon stimulation with RANKL in murine bone marrow derived macrophages, osteoclasts and RAW264.7 cells.)
8. NFATC1 -> SPI1 (RANKL induces interaction of NFATC1 with PU1 in HEK 293, murine bone marrow derived macrophages and osteoclasts.)
9. MAP2K1 {P} -> MAPK3 {P} (dashed line)
10. TNFRSF11A -> GAB2 {P} + LYN
11. TNFRSF11A -> SRC {P} (Cytoplasmic region of RANK interacts with SRC upon stimulation with RANKL in mouse dendritic cells and human 293T cells.)
12. SRC {P} -> PIK3R1 (dashed line; Activation of AKT by SRC in RANKL signaling requires the lipid kinase, phosphatidylinositol 3-kinase.)
13. SRC {P} -> CBL {P} (dashed line; Interaction of TRAF6 with SRC enhaced the kinase activity of SRC which in turn leads to the tyrosine phosphorylation of downstream molecule, CBL)
14. SRC {P} -> TRAF6 {Ub}
15. TRAF6 {Ub} -> RAC1 {GTP} (dashed line; RANK stimulation leads to the activation of RAC1 in osteoclasts)
16. TNFRSF11A -> TRAF5 + TRAF2
17. TNFRSF11A -> TRAF6 {Ub} + TRAF3 (RANK forms a complex with TRAF6, TAB1, TAB2, and MAP3K7 upon stimulation with RANKL in 293 cells and leads to the activation of MAP3K7.)
18. FHL2 -> TRAF6 {Ub}
19. PIK3R2 -> AKT1 {P} (dashed line; AKT is activated by PI3K in a SRC dependent manner in RANKL signaling.)
20. SQSTM1 -> TRAF6 {Ub} (UBA domain of TRAF6 interacts with SQSTM1upon stimulation with RANKL in mouse bone marrow derived cells , RAW264.7 cells and in 293 cells. SQSTM1 is an important mediator of RANK- actiavted osteoclastogenesis.)
21. CDC42 {GTP} -> ROS (dashed line; Stimulation of RANK induces the production of reactive oxygen species in both RAW264.7 and BMM cells.)
22. MAP3K7 -> MAP3K14 (PAPSS2) + MAP2K7 (dashed line)
23. MAP3K7 -> MAP2K6 (dashed line)
24. MAP3K7 -> CHUK {P} (dashed line)
25. MAP3K14 (PAPSS2) -> RELB (dashed line; RELB gets activated through MAP3K14 in alternative NF-kappa B pathway. RELB forms a heterodimer with NFKB2. RELB knock-out mice studies have shown that it is required for RANKL induced osteoclastogenesis.)
26. MAP2K6 -> MAPK14 {P} (dashed line)
27. MAPK14 {P} -> MAPK14 (dashed line; MAPK14 translocates from cytoplasm to nucleus upon stimulation with RANKL in murine bone marrow cells.)
28. MAPK14 -> MITF
29. MAPK14 -> NFATC1
30. AKT2 {P} -> MTOR {P} (dashed line; Activation of AKT by PI3K by TNFRSF11A signaling promotes the survival of osteoclasts through MTOR)
31. MAP2K7 -> MAPK8 {P} (MAP2K7 phosphorylates MAPK9 upon stimulation with RANKL in RAW264.7 cells)
32. IKBKB -> NFKBIA {P} (IKBKB phosphorylates NFKBIA upon stimulation with RANKL in RAW264.7 cells)
33. NFKBIA {P} -> RELA {P}
34. MAPK1 {P} -| Osteoclastogenesis (Inhibitors of MEK's enhanced RANKL-mediated osteoclastogenesis.)
35. NFKB2 {P} -> RELB {P} (dashed line; RELB translocated from cytoplasm to nucleus upon stimulation with RANKL in RAW264.7 cells.; NFKB2 translocated from cytoplasm to nucleus upon stimulation with RANKL in RAW264.7 cells.)
36. NFKB1 -> RELA {P} (dashed line; RELA translocates from cytoplasm to nucleus upon stimulation with RANKL in RAW264.7 cells and murine osteoclasts.; NFKB1 translocated from cytoplasm to nucleus upon stimualtion with RANKL in RAW264.7 cells.)

Also drawn, without a connecting line: VCAM1 RNA; CTSK RNA

Gene products (55): NFKB1, FOS, RELB, RAC1, MAP2K1, FHL2, MITF, LYN, MAP2K6, SYK, TNFRSF11B, MAP2K7, TRAF6, TNFSF11, GAB2, TNFRSF11A, TRAF2, TRAF3, TRAF5, TRAF1, PIK3R1, NFATC1, PIK3R2, STAT1, IKBKG, IKBKB, AKT1, NFKBIA, MAPK9, MAP3K7, PLCG1, JUN, PTK2, RELA, AKT2, MAPK8, MAPK3, MAPK1, MAPK14, CHUK, MTOR, SRC, TAB2, TAB1, CBL, CDC42, CALCR, ACP5, SQSTM1, ICAM1, VCAM1, CTSK, SPI1, PAPSS2, NFKB2

Small molecules: IP3, ROS

Diagram labels: RANKL/RANK signaling pathway; LEGEND; Protein; mRNA; Enzyme complex; Protein - protein dissociation; Leads to through unknown mechanism; Negative regulation of gene expression; Auto catalysis; Demethylation; Palmitoylation; Proteolytic cleavage; Induced catalysis; Induced activation; Small molecule; Molecule; Translocation; Plasma membrane; Cytoplasm; Extracellular; Endosome; Endoplasmic reticulum; Golgi apparatus; Mitochondrion; Nucleus
Notes on components:
- MAP2K1 {P}: RANKL stimulation induces MEK1 phosphorylation in RAW264.7 cells
- SYK {P}: RANKL stimulation induces SYK phosphorylation at Tyr-323 and Tyr-352 in mouse derived bone marrow cells and RAW264.7 cells
- TRAF6 {Ub}: TRAF6 undergoes polyubiquitination upon stimulation with RANKL which is further enhanced by IFN-gamma in mouse macrophage cell line RAW 264.7 and in mouse bone marrow derived macrophages.
- STAT1 {P}: RANKL stimulation induces STAT1 phosphorylation at Ser-727 in mouse pre-osteoclasts and bone marrow macrophages
- AKT1 {P}: AKT1 undergoes induced phosphorylation upon stimulation with RANKL at Thr-308 and Ser-473 in mouse bone marrow derived macrophages and in maouse macrophage cell line, RAW264.7.
- NFKBIA {P}: NFKBIA undergoes induced phosphorylation at Ser-32 in mouse bone marrow macrophages and in RAW264.7 cells.
- MAPK9 {P}: RANKL induces MAPK9 phosphorylation at Thr-183 and Tyr-185 in mouse bone marrow derived macrophages.
- PLCG1 {P}: RANKL stimulation induces PLCG1 phosphorylation in bone marrow derived macrophages and RAW264.7 cells.
- JUN {P}: JUN undergoes induced phosphorylatin at Ser-63 and Ser-73 in mouse bone marrow derived macrophages, preosteoclasts and 293 cells. Amino acid residues 340-421 of TNFRSF11A are required for its activation
- PTK2 {P}: RANKL stimulation induces PTK2 phosphorylation in human umbilical vein endothelial (HUVEC) cells and RAW264.7 cells
- RELA {P}: RELA undergoes induced phosphorylation at Ser-276 and Ser-536 upon stimulation with RANKL in mouse bone marrow macrophages.
- MAPK8 {P}: RANKL induces MAPK8 phosphorylation at Ser 183 and Tyr-185 in mouse bone marrow macrophages and preosteoclasts
- MAPK3 {P}: MAPK3 undergoes induced phosphorylation upon stimulation with RANKL at Thr-202 and Tyr-204 in mouse macrophage cell line, RAW264.7, mouse bone marrow derived macrophages, osteoclasts and dendritic cells.
- MAPK1 {P}: MAPK1 undergoes induced phosphorylation upon RANKL stimulation in mouse macrophage cell line, RAW264.7, mouse bone marrow derived macrophages, osteoclasts and in dendritic cells.
- MAPK14 {P}: MAPK14 undergoes phosphorylation at Thr-180 and Tyr-182 upon stimulation with RANKL in mouse bone marrow macrophages and pre osteoclasts.
- CHUK {P}: CHUK undergoes induced phosphorylation upon stimulation with RANKL in human umbilical vein endothelial cells (HUVECs) and RAW264.7 cells
- MTOR {P}: MTOR undergoes autophosphorylation upon stimulation with RANKL in osteoclasts and RAW264.7 murine macrophage cells.
- SRC {P}: SRC undergoes induced phosphorylation at tyrosine residue upon stimulation with RANKL in murine bone marrow derived macrophages, pre-osteoclasts and in RAW264.7 cells.
- TNFSF11: RANKL self associates to form a homotrimer.
- TNFRSF11A: TNFRSF11A self assembled through its cytoplasmic domain at position 534-539 and formed a trimer in HEK293 cells transfected with TANFRF11A
- CBL {P}: RANKL stimulation induced the phosphorylation of CBL at Tyr-731 in mouse macrophage-like cell line, RAW264.7
- SQSTM1: TRAF6 undergoes polyubiquitination upon stimulation with RANKL which is further enhanced by IFN-gamma in mouse macrophage cell line RAW 264.7 and in mouse bone marrow derived macrophages.
- MAP3K14 (PAPSS2): RANKL stimulation leads to the activation of alternative NF-kappa B pathway which induced the formation of p52/RELB heterodimers through the activation of MAP3K14 (NIK). NIK deficient mice impairs RANKL mediated osteoclastogenesis.
- NFKB2 {P}: RANKL stimulation induces NFKB2 phosphorylation at Ser-866, Ser-870 in RAW264.7 cells.